Organism: Homo sapiens

Regulation collected from pathway and interaction resources:
1. LAG3 (Lymphocyte activation gene 3 protein) inhibits [this complex] [SIGNOR; PMID 35413245]

Target: CHEBI:166824+CHEBI:53000+HLA-DQA1+HLA-DRB4
Identifier: complex of CHEBI:166824_CHEBI:53000_P01909_P13762